# HutC regulon

Organism: Gluconacetobacter diazotrophicus PAl 5
Source: RegPrecise 3
Regulator type: Transcription factor
Regulation mode: repressor
Size: 2 genes in 2 operons
Method: comparative genomics reconstruction; positions are relative to the first gene's start codon

Regulated operons:
Operon hutH
  Site: CCAATGTCTATACAAGTA at -32 (score 4.6)
  hutH (Gdia_1458): Histidine ammonia-lyase (EC 4.3.1.3)
Operon hutC
  Site: TGGTTGTATAGACACCCA at -57 (score 5.3)
  hutC (Gdia_0721): Histidine utilization repressor, GntR family

Biological process: Histidine utilization
Effector: cis-Urocanic acid
Regulator family: GntR/Others
Regulator locus tag: Gdia_0721
Regulog: HutC - Rhodospirillales
